Automatic matches of the figure's words to Homo sapiens gene names (unchecked): CDK4, CDK2, CDK1

Caption: Regulation of cell cycle progression by calcineurin and CaMK. CaN dephosphorylates the NFAT transcription factor, which in turn activates p21, cyclin D1, CDK4, c-myc, and cyclin A. CaN also stabilizes cyclin D1 by dephosphorylation. Furthermore, the CaN/NFAT pathway and its downstream target c-myc regulate p21. p21 is a well-known inhibitor of CDK2-cyclin E and CDK4/6-cyclin D. CaMK negatively regulates the expression of p27, which is an inhibitor of CDK4-cyclin D and CDK2-cyclin E. CDK2-cyclin E and CDK4/6-cyclin D complexes phosphorylate Rb, leading to the activation of E2F1 and the subsequent G1/S progression. In G2/M, CaMK phosphorylates and activates cdc25, leading to downstream dephosphorylation and the activation of CDK1. Solid red lines indicate phosphorylation, red dotted lines indicate dephosphorylation, and green dotted lines indicate transcriptional activation.
Paper: Decoding the Phosphatase Code: Regulation of Cell Proliferation by Calcineurin. Takahiro Masaki, et al. Int J Mol Sci. 2022 Feb;23(3):1122. PMC8835043, F1
Pathway figure: Decoding the Phosphatase Code: Regulation of Cell Proliferation by Calcineurin
